Organism: Francisella philomiragia subsp. philomiragia (strain ATCC 25017 / CCUG 19701 / FSC 153 / O#319-036)

Sub-pathway: S-adenosyl-L-methionine from L-methionine
Step 1 of 1: S-adenosylmethionine synthase, gene metK (Fphi_1051), UniProt B0TX15, EC 2.5.1.6
  L-methionine + ATP + H2O = S-adenosyl-L-methionine + phosphate + diphosphate [RHEA:21080]
  Cofactors: Mg(2+), K(+)
  Location: Cytoplasm
  Evidence for the pathway: by sequence model

Pathway: S-adenosyl-L-methionine biosynthesis (amino-acid biosynthesis) in Francisella philomiragia subsp. philomiragia (strain ATCC 25017 / CCUG 19701 / FSC 153 / O#319-036).
